ITGA9-ITGB1-VCAM1 complex

Organism: Homo sapiens

Subunits
Integrin alpha-9 (ITGA9, UniProt Q13797). Integrin alpha-9/beta-1 (ITGA9:ITGB1) is a receptor for VCAM1, cytotactin and osteopontin. It recognizes the sequence A-E-I-D-G-I-E-L in cytotactin.
Integrin beta-1 (ITGB1, UniProt P05556)
Vascular cell adhesion protein 1 (VCAM1, UniProt P19320). Important in cell-cell recognition. Appears to function in leukocyte-endothelial cell adhesion. Interacts with the beta-1 integrin VLA4 on leukocytes, and mediates both adhesion and signal transduction. The VCAM1/VLA4 interaction may play a pathophysiologic role both in immune responses and in leukocyte emigration to sites of inflammation